Relations of Homo sapiens CCDC144A in Comparative Toxicogenomics Database, through Pathway Commons

CCDC144A is affected by (+)-catechin [PMID 24763279]; Aflatoxin B2 alpha [PMID 30157460]; Arsenic [PMID 25304211]; aflatoxin B1 [PMID 30157460]; arsenite(3-) [PMID 22959463]; benzo[a]pyrene [PMID 27901495, 30157460]; ethylparaben [PMID 37690743]; fulvestrant [PMID 31601247]; kojic acid [PMID 16595896]; silicon dioxide [PMID 23806026]; sodium arsenite [PMID 34032870]; testosterone [PMID 33359661]; valproic acid [PMID 29154799].